Caption: Biosynthetic pathway of the Asp-derived amino acids in plants. Met synthesis comprises two biosynthetic domains: the reductive sulfur assimilation (leading to Cys biosynthesis) and one branch of the Asp amino acid family biosynthetic pathway. Dashed lines represent parts of the pathway in which detailed descriptions of the enzymatic steps have been omitted. Pathways are shown along with their subcellular compartmentation. CbL, Cystathionine β-lyase; MS, Met synthase; AdoHcy, S-adenosylhomo-Cys.
Paper: Functional Analysis of Cystathionine γ-Synthase in Genetically Engineered Potato Plants. Oliver Kreft, et al. Plant Physiol. 2003 Apr;131(4):1843-1854. PMC166941, F1
Pathway figure: Biosynthetic pathway of the Asp-derived amino acids in plants
